BAZ1B (Homo sapiens): relations recorded in Comparative Toxicogenomics Database
Pathway Commons computed the links between genes from records about chemicals. Many just mean that two genes share a chemical or a treatment in the cited papers.

BAZ1B changes the state of CASP1 [PMID 18403674, 18604214, 23263486]; CCL2 [PMID 19158351, 23263486]; IL1B [PMID 18403674, 18604214, 21051542, 23263486, 36850003]; IL1RN [PMID 23263486, 36850003]; IL6 [PMID 23263486, 36850003]; PARP1 [PMID 23263486, 31152818]; PYCARD [PMID 23263486, 29960001]; TGFB1 [PMID 23263486, 27542954].
BAZ1B controls production of 7,9-dihydro-1H-purine-2,6,8(3H)-trione [PMID 23263486].
BAZ1B has its state changed by OGA.
BAZ1B is affected by 2,4,6-tribromophenol [PMID 31675489]; 2,4-dibromophenyl 2,4,6-tribromophenyl ether [PMID 31675489]; 3,3',5,5'-tetrabromobisphenol A [PMID 31675489]; Cuprizon [PMID 34122009]; FR900359 [PMID 37730182]; Selenium [PMID 19244175]; Vitamin E [PMID 19244175]; acetylsalicylic acid [PMID 15928584]; aristolochic acid A [PMID 33212167]; atrazine [PMID 22378314]; benzatropine [PMID 34122009]; benzo[a]pyrene diol epoxide I [PMID 19150397]; bisphenol A [PMID 31601247, 31675489]; cadmium dichloride [PMID 26472689]; caffeine [PMID 35688186]; cannabidiol [PMID 34122009]; clozapine [PMID 34122009]; coumarin [PMID 35688186]; decabromodiphenyl ether [PMID 31675489]; enzyme inhibitor [PMID 23301498]; geraniol [PMID 27683099]; ivermectin [PMID 32959892]; polychlorobiphenyl [PMID 21334430]; ribonucleotide; sunitinib [PMID 31533062].
BAZ1B is affected by tert-butyl hydroperoxide [PMID 15336504]; valproic acid [PMID 29154799]; zinc sulfate [PMID 16330358].